A KEGG ortholog group

Functional classification:
* KEGG Orthology (KO) > Brite Hierarchies > Protein families: signaling and cellular processes > Domain-containing proteins not elsewhere classified
* Domain-containing proteins not elsewhere classified > Other domain-containing proteins > WD40 repeat (WDR) domain-containing proteins

Name of this ortholog: WD repeat-containing protein 88
KEGG ortholog K24757
Symbol: WDR88

Genes in model organisms:
* Homo sapiens (human): WDR88
* Mus musculus (house mouse): Wdr88
* Rattus norvegicus (rat): Wdr88
